5-hydroxyuridine(34) in tRNA (cpd42448) in ModelSEED biochemistry

Formed in:
- O2 + Donor-H2 + uridine(34) in tRNA <=> H2O + Sulfur-Acceptors + 5-hydroxyuridine(34) in tRNA (rxn55634)
Consumed in:
- Cx-SAM + 5-hydroxyuridine(34) in tRNA <=> S-Adenosyl-homocysteine + H+ + 5-carboxymethoxyuridine(34) in tRNA (rxn53370)
- S-Adenosyl-L-methionine + 5-hydroxyuridine(34) in tRNA <=> S-Adenosyl-homocysteine + H+ + 5-methoxyuridine(34) in tRNA (rxn54889)